Organism: Yersinia pestis (strain Pestoides F)

Sub-pathway: D-glyceraldehyde 3-phosphate and glycerone phosphate from D-glucose
Step 2 of 4: Glucose-6-phosphate isomerase, gene pgi (YPDSF_0182), UniProt A4TH39, EC 5.3.1.9
  alpha-D-glucose 6-phosphate = beta-D-fructose 6-phosphate [RHEA:11816]
  Location: Cytoplasm
  Evidence for the pathway: by sequence model
Step 3 of 4: ATP-dependent 6-phosphofructokinase, gene pfkA (YPDSF_3826), UniProt A4TSA7, EC 2.7.1.11
  beta-D-fructose 6-phosphate + ATP = beta-D-fructose 1,6-bisphosphate + ADP + H(+) [RHEA:16109]
  Cofactors: Mg(2+)
  Regulation: Allosterically activated by ADP and other diphosphonucleosides, and allosterically inhibited by phosphoenolpyruvate.
  Location: Cytoplasm
  Function: Catalyzes the phosphorylation of D-fructose 6-phosphate to fructose 1,6-bisphosphate by ATP, the first committing step of glycolysis.
  Evidence for the pathway: by sequence model

Sub-pathway: D-glyceraldehyde 3-phosphate from glycerone phosphate
Step 1 of 1: Triosephosphate isomerase, gene tpiA (YPDSF_3818), UniProt A4TSA1, EC 5.3.1.1
  D-glyceraldehyde 3-phosphate = dihydroxyacetone phosphate [RHEA:18585]
  Location: Cytoplasm
  Evidence for the pathway: by sequence model

Sub-pathway: pyruvate from D-glyceraldehyde 3-phosphate
Step 2 of 5: Phosphoglycerate kinase, gene pgk (YPDSF_0592), UniProt A4TI90, EC 2.7.2.3
  (2R)-3-phosphoglycerate + ATP = (2R)-3-phospho-glyceroyl phosphate + ADP [RHEA:14801]
  Location: Cytoplasm
  Evidence for the pathway: by sequence model
Step 3 of 5: 2,3-bisphosphoglycerate-dependent phosphoglycerate mutase, gene gpmA (YPDSF_2564), UniProt A4TNS2, EC 5.4.2.11
  (2R)-2-phosphoglycerate = (2R)-3-phosphoglycerate [RHEA:15901]
  Evidence for the pathway: by sequence model
Step 3 of 5: Probable phosphoglycerate mutase GpmB, gene gpmB (YPDSF_3179), UniProt A4TQH5, EC 5.4.2.-
  (2R)-2-phosphoglycerate = (2R)-3-phosphoglycerate [RHEA:15901]
  Evidence for the pathway: by sequence model
Step 3 of 5: 2,3-bisphosphoglycerate-independent phosphoglycerate mutase, gene gpmI (YPDSF_3841), UniProt A4TSC2, EC 5.4.2.12
  (2R)-2-phosphoglycerate = (2R)-3-phosphoglycerate [RHEA:15901]
  Cofactors: Mn(2+)
  Evidence for the pathway: by sequence model
Step 4 of 5: Enolase, gene eno (YPDSF_2983), UniProt A4TPY1, EC 4.2.1.11
  (2R)-2-phosphoglycerate = phosphoenolpyruvate + H2O [RHEA:10164]
  Cofactors: Mg(2+)
  Location: Cytoplasm. Secreted. Cell surface
  Evidence for the pathway: by sequence model

Pathway: glycolysis (carbohydrate degradation) in Yersinia pestis (strain Pestoides F).
